Chrac1 (MGI:MGI:2135796)
GO-CAM causal activity model. Organism: Mus musculus.

Annotated activities:
- Chrac1 has protein binding; input Pole3 [physical interaction: PMID 11000277]